References for The Bacillus Gap Junction-like Channel-forming Complex (GJ-CC) Family (TC 1.A.34)
============================================================

Camp, A.H. and R. Losick. (2008). A novel pathway of intercellular signalling in Bacillus subtilis involves a protein with similarity to a component of type III secretion channels. Mol. Microbiol. 69: 402-417.
Camp, A.H. and R. Losick. (2009). A feeding tube model for activation of a cell-specific transcription factor during sporulation in Bacillus subtilis. Genes Dev. 23: 1014-1024.
Kroos, L. (2009). Bacterial development: evidence for very short umbilical cords. Curr. Biol. 19: R452-453.
Meisner, J., X. Wang, M. Serrano, A.O. Henriques, and C.P. Moran, Jr. (2008). A channel connecting the mother cell and forespore during bacterial endospore formation. Proc. Natl. Acad. Sci. USA 105: 15100-15105.